xylose isomerase (actinobacterial) (EC 5.3.1.5): catalytic mechanism

Xylose isomerase catalyses the interconvertion of D-xylose and D-xylulose. It contains two divalent metal ions, preferably magnesium, located at different metal-binding sites within the active site. The enzyme catalyses the interconversion of aldose and ketose sugars with broad substrate specificity. The enzyme binds the closed form of its sugar substrate (in the case of glucose, only the alpha anomer) and catalyses ring opening to generate a form of open-chain conformation that is coordinated to one of the metal sites.
Reference protein: Xylose isomerase, xylA (P12070) of Arthrobacter sp. (strain NRRL B3728)
Reaction: D-xylopyranose (CHEBI:53455) => D-xylulose (CHEBI:17140)

Catalytic residues:
- Met88 (Met87 in PDB 1xld chain A, CATH 3.20.20.150): polar interaction, steric role
- Lys183 (Lys182 in PDB 1xld chain A, CATH 3.20.20.150): electrostatic stabiliser, hydrogen bond donor, proton donor
- Asp293 (Asp292 in PDB 1xld chain A, CATH 3.20.20.150): activator, attractive charge-charge interaction, hydrogen bond acceptor, metal ligand, proton acceptor, proton donor
- His54 (His53 in PDB 1xld chain A, CATH 3.20.20.150): activator, hydrogen bond acceptor, hydrogen bond donor, proton acceptor, proton donor
- Asp57 (Asp56 in PDB 1xld chain A, CATH 3.20.20.150): activator, hydrogen bond acceptor, hydrogen bond donor, proton acceptor, proton donor
- Glu181 (Glu180 in PDB 1xld chain A, CATH 3.20.20.150): metal ligand
- Glu217 (Glu216 in PDB 1xld chain A, CATH 3.20.20.150): metal ligand
- His220 (His219 in PDB 1xld chain A, CATH 3.20.20.150): metal ligand
- Asp245 (Asp244 in PDB 1xld chain A, CATH 3.20.20.150): metal ligand
- Asp255 (Asp254 in PDB 1xld chain A, CATH 3.20.20.150): metal ligand
- Asp257 (Asp256 in PDB 1xld chain A, CATH 3.20.20.150): metal ligand

Mechanism proposal 1 (rating 3 of 3): After the enzyme catalysed ring opening reaction (step 1), the substrate undergoes a 1,2-hydride shift which is mediated by the presence of divalent cationic metal cofactors.
Step 1. D-xylose undergoes a catalysed ring opening reaction.
Step 2. Asp292A deprotonates the water coordinated to the second Mg cofactor (MG399A), forming a hydroxide.
Step 3. An intramolecular 1,2 hydride transfer mechanism occurs, involving a hydroxide anion base and a divalent, cationic metal cofactor.
Step 4. The sugar now undergoes catalysed ring closure by the reverse mechanism of ring opening.
Step 5. The active site is regenerated by reprotonation of the hydroxide ligand to form water.
Chemical components: intramolecular nucleophilic addition, inferred reaction step, native state of enzyme regenerated, hydride transfer, proton relay, decyclisation, intramolecular rearrangement, intermediate formation, proton transfer
References: Mechanism for aldose-ketose interconversion by d-xylose isomerase involving ring opening followed by a 1,2-hydride shift (PMID:2319597); Hydrogen Location in Stages of an Enzyme-Catalyzed Reaction: Time-of-Flight Neutron Structure ofd-Xylose Isomerase with Boundd-Xylulose†‡ (PMID:18578508); Role of the divalent metal ion in sugar binding, ring opening, and isomerization by D-xylose isomerase: replacement of a catalytic metal by an amino acid. (PMID:7906142); A metal-mediated hydride shift mechanism for xylose isomerase based on the 1.6 ÅStreptomycs rubiginosus structure with xylitol andD-xylose (PMID:2006134); Xylose Isomerase in Substrate and Inhibitor Michaelis States: Atomic Resolution Studies of a Metal-Mediated Hydride Shift†,‡ (PMID:15157080); Metal Ion Roles and the Movement of Hydrogen during Reaction Catalyzed by D-Xylose Isomerase: A Joint X-Ray and Neutron Diffraction Study (PMID:20541506); doi:10.1002/(sici)1097-0134(199704)27:4<545::aid-prot7>3.0.co;2-9; Binding Energy and Catalysis byd-Xylose Isomerase: Kinetic, Product, and X-ray Crystallographic Analysis of Enzyme-Catalyzed Isomerization of (R)-Glyceraldehyde (PMID:21995300); Neutron structure of the cyclic glucose-bound xylose isomerase E186Q mutant (PMID:24531475); L-Arabinose Binding, Isomerization, and Epimerization by D-Xylose Isomerase: X-Ray/Neutron Crystallographic and Molecular Simulation Study (PMID:25132082)

Mechanism proposal 2 (rating 1 of 3): After ring opening (step 1) Asp292 abstracts the proton from a carbon atom, causing a bond rearrangement to form the ene-diol intermediate. This collapses, to form the final (linear) product.
Step 1. D-xylose undergoes a catalysed ring opening reaction.
Step 2. Asp292A deprotonates the water coordinated to the second Mg cofactor (MG399A), forming a hydroxide.
Step 3. His53 deprotonataes the substrate, causing another double bond rearrangement, resulting in the deprotonation of the Asp292.
Step 4. The sugar now undergoes catalysed ring closure by the reverse mechanism of ring opening.
Step 5. The active site is regenerated by reprotonation of the hydroxide ligand to form water.
Chemical components: intramolecular nucleophilic addition, inferred reaction step, native state of enzyme regenerated, proton relay, assisted keto-enol tautomerisation, decyclisation, intramolecular rearrangement, proton transfer
References: Mechanism for aldose-ketose interconversion by d-xylose isomerase involving ring opening followed by a 1,2-hydride shift (PMID:2319597)
